MNXR106695: sugar-phosphate phosphohydrolase

Reaction: Sugar (MNXM3094) + phosphate (MNXM9) = Sugar phosphate (MNXM92665) + H2O (WATER)
Not balanced or not checked.
EC numbers: 3.1.3.23 (sugar-phosphatase)

The same reaction in each source database:
- KEGG R00804 (sugar-phosphate phosphohydrolase): Sugar phosphate + H2O <=> Sugar + Orthophosphate
- MetaCyc SUGAR-PHOSPHATASE-RXN: a sugar phosphate + H2O => a sugar + phosphate
- ModelSEED rxn05897 (Sugar-phosphate phosphohydrolase; R00804): H2O + Sugar phosphate = Phosphate + Sugar
- ModelSEED rxn27258 (sugar-phosphatase; SUGAR-PHOSPHATASE-RXN.c; sugar-phosphate phosphohydrolase): H2O + Sugar-Phosphate = Phosphate + Sugar
